# STT3 oligosaccharyltransferase catalytic subunits
Organism: Homo sapiens
Source: HGNC, mainclass

Members (2):
- STT3A, STT3B